MNXR206958: reaction in the MetaNetX namespace

Reaction: tetradecanoyl-CoA + octadecanoyl-CoA + hexadecanoyl-CoA + 2 (9Z)-octadecenoyl-CoA + (9Z)-hexadecenoyl-CoA + 2 sn-glycerol 3-phosphate + 2 H2O = 2 triglyceride + 6 CoA + 2 phosphate
Not balanced or not checked.

The same reaction in each source database:
- VMH TAG_HSad_NE: 2 Water + Palmitoyl-CoA (n-C16:0CoA) + Hexadecenoyl-CoA (n-C16:1CoA) + Tetradecanoyl-CoA (n-C14:0CoA) + Stearoyl-CoA (n-C18:0CoA) + 2 Octadecenoyl-CoA (n-C18:1CoA) + 2 Glycerol 3-phosphate => 2 hydrogenphosphate + 6 Coenzyme A + 2 triglyceride
